NBEA (neurobeachin)
Signalling relations curated in SPIKE. Organism: Homo sapiens.

- Interacts with: DTNBP1 (Y2H) [PMID 17043677, 17145710]; STRN4 (IP) [PMID 16169070]; SLK [PMID 17474147]; FYN [PMID 17474147]; ABL1 [PMID 17474147]; MTTP [PMID 17474147]; RNF216 (Y2H) [PMID 16169070]